Carbohydrate degradation in Buchnera aphidicola subsp. Baizongia pistaciae (strain Bp)

Class: Carbohydrate degradation

Member: Ribulose-phosphate 3-epimerase, gene rpe (bbp_479), UniProt Q89A59, EC 5.1.3.1
  D-ribulose 5-phosphate = D-xylulose 5-phosphate [RHEA:13677]
  Cofactors: a divalent metal cation
  Evidence for the pathway: by sequence model
